Relations of Homo sapiens MAPKAPK3 in INOH, through Pathway Commons
These relations were computed from reaction records, so a cited paper may support only one of the underlying steps. Where INOH names a whole class, such as kinases, every member is listed, tested or not.

MAPKAPK3 controls phosphorylation of AKT1 [PMID 15996891, 16303314]; AKT2 [PMID 15996891, 16303314]; AKT3 [PMID 15996891, 16303314].